HIGD1A (HIG1 hypoxia inducible domain family, member 1A)
Signalling relations curated in SPIKE. Organism: Homo sapiens.

- Interacts with: PAK5 (Y2H) [PMID 17145710, 17353931]; TSC22D1 (Y2H) [PMID 17145710, 17353931]; SNRPB (Y2H) [PMID 17145710, 17353931]; CASP4 (Y2H) [PMID 17145710, 17353931]; NELFCD (IP) [PMID 17353931]; KPTN (IP) [PMID 17353931]; EPB41 (Y2H) [PMID 17145710, 17353931]